Disease: Dyggve-Melchior-Clausen disease
KEGG disease H00757
Category: Congenital malformation

Dyggve-Melchior-Clausen disease (DMC) is a rare autosomal recessive disorder characterized by the association of spondylo-epimetaphyseal dysplasia and mental retardation. The patients have a shortened trunk, striking barrel-shaped thorax, rhizomelic limb shortening, and distal deformities. A clinical entity similar to DMC but without mental retardation is called Smith McCort dysplasia.

Genes
* DYM (dymeclin)

Classification
* Human diseases in ICD-11 classification > 20 Developmental anomalies > Multiple developmental anomalies or syndromes > LD24  Syndromes with skeletal anomalies as a major feature

Cross-references
* ICD-11: LD24.3
* MeSH: C535726
* OMIM: 223800

References
* Paupe V et al. Recent advances in Dyggve-Melchior-Clausen syndrome. Mol Genet Metab 83:51-9 (2004) doi:10.1016/j.ymgme.2004.08.012
* Neumann LM et al. Dyggve-Melchior-Clausen syndrome and Smith-McCort dysplasia: clinical and molecular findings in three families supporting genetic heterogeneity in Smith-McCort dysplasia. Am J Med Genet A 140:421-6 (2006) doi:10.1002/ajmg.a.31090
* Burns C et al. Dyggve-Melchior-Clausen syndrome: report of seven patients with the Smith-McCort variant and review of the literature. J Pediatr Orthop 23:88-93 (2003)
